Organisms with evidence: Homo sapiens, Pavlova sp. CCMP459
Source: MetaCyc
The source copy stores no step order; order and directions below are inferred from shared metabolites.

Steps:
1. malonyl-CoA + arachidonoyl-CoA + H+ => (7Z,10Z,13Z,16Z)-3-oxodocosatetraenoyl-CoA + coenzyme A + CO2 (EC 2.3.1.-)
   enzyme: 3-oxo adrenoyl-CoA synthase [Homo sapiens], encoded by ELOVL2 (Q9NXB9); located in endoplasmic reticulum membrane, endoplasmic reticulum
   enzyme: 3-oxoadrenoyl-CoA synthase [Homo sapiens], encoded by ELOVL7 (A1L3X0); located in endoplasmic reticulum membrane, endoplasmic reticulum
   enzyme: 3-oxo-adrenoyl-CoA synthase [Pavlova sp. CCMP459], encoded by ELO (Q5QEX8)
   enzyme: 3-oxo adrenoyl-CoA synthase [Homo sapiens], encoded by ELOVL5 (PRO0530); located in membrane
2. (7Z,10Z,13Z,16Z)-3-oxodocosatetraenoyl-CoA + NADPH + H+ => (3R,7Z,10Z,13Z,16Z)-3-hydroxydocosatetraenoyl-CoA + NADP+ (EC 1.1.1.330)
   enzyme: 3-oxodocosatetraenoyl-CoA reductase [Homo sapiens], encoded by HSD17B12 (Q53GQ0); located in endoplasmic reticulum membrane, endoplasmic reticulum
3. (3R,7Z,10Z,13Z,16Z)-3-hydroxydocosatetraenoyl-CoA => (2E,7Z,10Z,13Z,16Z)-docosapentaenoyl-CoA + H2O (EC 4.2.1.134)
   enzyme: enoyl-CoA hydratase (peroxisomal multifunctional enzyme type 2), gene not recorded
4. (2E,7Z,10Z,13Z,16Z)-docosapentaenoyl-CoA + NADPH + H+ => adrenoyl-CoA + NADP+ (EC 1.3.1.93)
   no enzyme is linked to this step in the database
5. malonyl-CoA + adrenoyl-CoA + H+ => (9Z,12Z,15Z,18Z)-3-oxotetracosatetraenoyl-CoA + coenzyme A + CO2 (EC 2.3.1.-)
   enzyme: 3-oxo-tetracosatetraenoyl-CoA synthase [Homo sapiens], encoded by ELOVL2 (Q9NXB9); located in endoplasmic reticulum membrane, endoplasmic reticulum
6. (9Z,12Z,15Z,18Z)-3-oxotetracosatetraenoyl-CoA + NADPH + H+ => (3R,9Z,12Z,15Z,18Z)-3-hydroxytetracosatetraenoyl-CoA + NADP+ (EC 1.1.1.330)
   no enzyme is linked to this step in the database
7. (3R,9Z,12Z,15Z,18Z)-3-hydroxytetracosatetraenoyl-CoA => (2E,9Z,12Z,15Z,18Z)-tetracosapentaenoyl-CoA + H2O (EC 4.2.1.134)
   enzyme: enoyl-CoA hydratase (peroxisomal multifunctional enzyme type 2), gene not recorded
8. (2E,9Z,12Z,15Z,18Z)-tetracosapentaenoyl-CoA + NADPH + H+ => (9Z,12Z,15Z,18Z)-tetracosatetraenoyl-CoA + NADP+ (EC 1.3.1.93)
   no enzyme is linked to this step in the database
9. (9Z,12Z,15Z,18Z)-tetracosatetraenoyl-CoA + oxygen + 2 ferrocytochrome b5 + 2 H+ => (6Z,9Z,12Z,15Z,18Z)-tetracosapentaenoyl-CoA + 2 H2O + 2 ferricytochrome b5 (EC 1.14.19.3)
   enzyme: (9Z,12Z,15Z,18Z)-tetracosatetraenoyl-CoA 6-desaturase [Homo sapiens], encoded by FADS2 (O95864); located in endoplasmic reticulum membrane, plasma membrane (sensu Animalia)
10. (6Z,9Z,12Z,15Z,18Z)-tetracosapentaenoyl-CoA + oxygen => (2E,6Z,9Z,12Z,15Z,18Z)-tetracosahexaenoyl-CoA + hydrogen peroxide (EC 1.3.3.6)
   enzyme: (6Z,9Z,12Z,15Z,18Z)-tetracosapentaenoyl-CoA oxidase [Homo sapiens], encoded by ACOX1 (Q15067); cofactors: FAD; located in peroxisome
11. (2E,6Z,9Z,12Z,15Z,18Z)-tetracosahexaenoyl-CoA + H2O <=> (3S,6Z,9Z,12Z,15Z,18Z)-3-hydroxytetracosapentaenoyl-CoA (EC 4.2.1.17)
   enzyme: (2E,6Z,9Z,12Z,15Z,18Z)-tetracosahexaenoyl-CoA hydratase [Homo sapiens], encoded by EHHADH (Q08426); located in peroxisome
12. (3S,6Z,9Z,12Z,15Z,18Z)-3-hydroxytetracosapentaenoyl-CoA + NAD+ => (6Z,9Z,12Z,15Z,18Z)-3-oxotetracosapentaenoyl-CoA + NADH + H+ (EC 1.1.1.-)
   enzyme: 3S-hydroxy-(6Z,9Z,12Z,15Z,18Z)-tetracosapentaenoyl-CoA dehydrogenase [Homo sapiens], encoded by EHHADH (Q08426); located in peroxisome
13. (6Z,9Z,12Z,15Z,18Z)-3-oxotetracosapentaenoyl-CoA + coenzyme A => (4Z,7Z,10Z,13Z,16Z)-docosapentaenoyl-CoA + acetyl-CoA (EC 2.3.1.16)
   no enzyme is linked to this step in the database

Genes (8): ELOVL2, ELOVL7, ELO, ELOVL5, HSD17B12, FADS2, ACOX1, EHHADH

The pathway described above is: (4Z,7Z,10Z,13Z,16Z)-docosapentaenoate biosynthesis (6-desaturase)

Identifier: PWY-7726
Synonyms: (4Z,7Z,10Z,13Z,16Z)-docosa-4,7,10,13,16-pentaenoate biosynthesis (6-desaturase)
Pathway class: Polyunsaturated Fatty Acid Biosynthesis
Expected taxonomic range: Eukaryota
Key reactions: (9Z,12Z,15Z,18Z)-tetracosatetraenoyl-CoA 6-desaturase
